Regulon: ylbH regulon
Species: Paenibacillus sp. JDR-2
Database: RegPrecise 3
Regulator family: RF00516
Regulog: ylbH - Bacillales
Regulator type: RNA regulatory element
Size: 2 genes in 1 operons
Method: comparative genomics reconstruction; positions are relative to the first gene's start codon

Regulated operons:
- ylbH-coaD. Element: TACAAAAAAATCGGA... at -270 (score 70). Genes: ylbH (Pjdr2_3502): Ribosomal RNA small subunit methyltransferase D (EC 2.1.1.-); coaD (Pjdr2_3501): Phosphopantetheine adenylyltransferase (EC 2.7.7.3).
